Intestinal barrier, disruption
Key event 1931, AOP-Wiki

Level of organisation: Organ
Organ: intestine
Component: object barrier epithelial cell (CL:0000073), action disrupted
Upstream events: Increased SARS-CoV-2 production; Gluten-reactive B cells and transglutaminase 2-reactive B cells, activation; Increase, Cell injury/death; Inflammation, Liver; Bile acid composition in bile and intestine, altered
Downstream events: Celiac disease; Gut derived PAMPs, increased
Taxa (evidence): human
Life stages: All life stages
Sex: Male, Female

Part of:
- Binding of SARS-CoV-2 to ACE2 in enterocytes leads to intestinal barrier disruption (AOP 422, as key event)
- Gluten-driven immune activation leading to celiac disease in genetically predisposed individuals (AOP 524, as key event)
- Endocytotic lysosomal uptake leads to intestinal barrier disruption (AOP 530, as adverse outcome)
- Intestinal FXR inhibition leading to steatohepatitis via gut‑liver axis dysregulation (AOP 642, as key event)

How it works:
A proper definition (and related ontology) of the intestinal barrier and permeability would benefit the understanding of this biological event central in many diseases. However, it is generally accepted that the intestinal barrier is a multilayer system encompassing :
- a chemical barrier able to detoxify bacterial endotoxins,
- a mucus layer providing a physical barrier against bacteria,
- an one-cell-thick epithelial layer which physical barrier function is ensured by epithelial cell integrity and by tight junction proteins (occludins, claudins and zonulins), adherence junctions and desmosomes 2,4,5
- the cellular immune system present in the lamina propria underlying the epithelial cell layer
- the antibacterial proteins secreted by the specialized intestinal epithelial cells or the Paneth cells.
Together with the chemical barrier of the mucosal layer and the cellular immune system, the intestinal epithelial cell layer has actually two barrier functions:1–3
- It acts as a physical barrier against external factors (pathogens, toxins),
- It acts as a selective barrier by regulating the absorption of essential dietary nutrients and ions, meaning their transport from the lumen into the blood.
Intestinal permeability6 describes the movement of molecules across the intestinal barrier from the lumen to the blood (Figure 1), and as such, is the measurable feature of the intestinal barrier.
Figure 1. Created with Biorender.com
Molecules can cross the epithelium via paracellular or transcellular route. Transcellular permeability encompass passive diffusion from the apical to the basal side (from the lumen to the blood), vesicle-mediated transcytosis and uptake mediated by a membrane receptor. Paracellular permeability is regulated by the tight junctions between adjacent cells and by the integrity of the epithelium.
Alteration or disruption of one or more layers of the intestinal barrier leads to increased intestinal permeability, also called intestinal hyperpermeability or “leaky gut”, enhancing the transport of pathogens, toxins (such as lipopolysaccharides), undigested nutrients and the translocation of bacteria of the gut microbiota from the intestinal lumen into the systemic circulation3.

How it is measured or detected:
The definition of intestinal permeability being relatively broad includes altered paracellular route, regulated by TJ proteins, transcellular routes involving membrane transporters and channels, and endocytic mechanisms. Paracellular intestinal permeability can be assessed in vivo via different molecules and via putatiive blood biomarkers and ex vivo in Ussing chambers combining electrophysiology and probes of different molecular sizes. The latter is still the gold standard technique for assessing the epithelial barrier function, whereas in vivo techniques are also broadly used despite limitations (doi: 10.3389/fnut.2021.717925).
In humans.
Virtually all in vivo methods to assess paracellular intestinal permeability rely on the urinary excretion of orally ingested probes. Several markers, including different sizes of PEG, 51CrEDTA, and especially sugars have been used, each with advantages and disadvantages (doi: 10.3389/fnut.2021.717925). Intestinal Permeability Assessment (IPA) directly measures the ability of two non-metabolized sugar molecules (lactulose and mannitol) to permeate the small intestinal barrier by paracellular passage (sign of perturbed TJ-lactulose) or by transcellular passage (giving information of the whole epithelial absorptive area-mannitol), respectively. The patient drinks a premeasured amount of those sugars and 6h after, the ratio of Lactulose/Mannitol levels is measured in the urine 11.
Levels in plasma/serum or in feces of:
- Markers of epithelial cell damage, such as intestinal fatty acid binding protein (FABP)
- Markers of tight junction alterations, such as zonulin levels (doi: 10.1080/21688370.2016.1251384)
- Microbial translocation, such as peptidoglycans and lipopolysaccharides (LPS) and gut microbiota alteration.
In vitro systems12
Transepithelial electrical resistance (TEER) or the Lucifer Yellow (LY) leakage assay are techniques to measure barrier integrity and permeability of a cell layer13. Caco-2 cells are human epithelial colorectal adenocarcinoma cells with a structure and function similar to the differentiated small intestinal epithelial cells (e.g. exhibit microvilli). Caco-2 cells can be plated in wells as monolayers14,11. Other cell lines can be used, such as intestinal epithelial cells (IEC) or primary epithelial cells from human intestinal biopsies12. Co-culturing of enterocyte-like cells with immune cells in three-dimensional structure and within a microfluidic gut-on-chip has been shown to reflect better the physiology of the gut epithelium. Epi-IntestinalTM is an example of 3D human primary cell-based organotypic small intestinal model which allows evaluation of TEER and LY leakage assay (doi: 10.1007/s11095-018-2362-0).
In vivo system
In mice, one way to study intestinal paracellular permeability is by measuring the ability of fluorescein isothiocyanate (FITC)-dextran to cross from the lumen into the blood. After gavaging mice with FITC-dextran, the concentrations are measured in collected serum samples (doi: 10.3791/57032).

Taxonomic applicability:
Human

References:
1. Chelakkot, C., Ghim, J. & Ryu, S. H. Mechanisms regulating intestinal barrier integrity and its pathological implications. Exp. Mol. Med. 50, (2018).
2. Groschwitz, K. R. & Hogan, S. P. Intestinal barrier function: Molecular regulation and disease pathogenesis. J. Allergy Clin. Immunol. 124, 3–20 (2009).
3. Ghosh, S. S., Wang, J., Yannie, P. J. & Ghosh, S. Intestinal barrier dysfunction, LPS translocation, and disease development. J. Endocr. Soc. 4, 1–15 (2020).
4. Sturgeon, C. & Fasano, A. Zonulin, a regulator of epithelial and endothelial barrier functions, and its involvement in chronic inflammatory diseases. Tissue Barriers 4, 1–19 (2016).
5. Sturgeon, C., Lan, J. & Fasano, A. Zonulin transgenic mice show altered gut permeability and increased morbidity/mortality in the DSS colitis model. Ann N Y Acad Sci 1397, 130–142 (2017).
6. Bischoff, S. C. et al. Intestinal permeability - a new target for disease prevention and therapy. BMC Gastroenterol. 14, 1–25 (2014).
7. Qiu, W. et al. PUMA-mediated intestinal epithelial apoptosis contributes to ulcerative colitis in humans and mice. J. Clin. Invest. 121, 1722–1732 (2011).
8. Hering, N. A., Fromm, M. & Schulzke, J. D. Determinants of colonic barrier function in inflammatory bowel disease and potential therapeutics. J. Physiol. 590, 1035–1044 (2012).
9. Giron, L. B. et al. Plasma Markers of Disrupted Gut Permeability in Severe COVID-19 Patients. medRxiv 2020.11.13.20231209 (2021).
10. Prasad, R. et al. Plasma microbiome in COVID-19 subjects: an indicator of gut barrier defects and dysbiosis Ram. BioRxiv (2021).
11. Aguirre Valadez, J. M. et al. Intestinal permeability in a patient with liver cirrhosis. Ther. Clin. Risk Manag. 12, 1729–1748 (2016).
12. Fedi, A. et al. In vitro models replicating the human intestinal epithelium for absorption and metabolism studies: A systematic review. J. Control. Release 335, 247–268 (2021).
13. Lea, T. Epithelial Cell Models; General Introduction. in The Impact of Food Bioactives on Health: in vitro and ex vivo models (eds. Verhoeckx, K. et al.) 95–102 (Springer International Publishing, 2015). doi:10.1007/978-3-319-16104-4_9
14. Li, B. R. et al. In Vitro and In Vivo Approaches to Determine Intestinal Epithelial Cell Permeability. J. Vis. Exp. 1–6 (2018). doi:10.3791/57032
15. Ayehunie, S. et al. Human Primary Cell-Based Organotypic Microtissues for Modeling Small Intestinal Drug Absorption Seyoum. Pharm. Res. 35, 72 (2019).